Reaction: Malonyl-CoA + Propanoyl-CoA + 2-Methylmalonyl-CoA <-> Coenzyme A + CO2 + 10-Deoxymethynolide (SABIO-RK)